Organism: Homo sapiens
Source: CollecTRI2
Regulator class: candidate transcription cofactor
Content: signed links from curated resources and from text mining of abstracts (ExTRI2); counts in brackets are statements of an increase or a decrease

Activated targets (7):
- EGFR (epidermal growth factor receptor): ExTRI2 (2 up, 0 down); PMID 20361963
- GLUL (glutamate-ammonia ligase): ExTRI2; PMID 10926857
- MAPK1 (mitogen-activated protein kinase 1): ExTRI2 (5 up, 1 down); PMID 17418118, 10585480
- MAPK8 (mitogen-activated protein kinase 8): ExTRI2; PMID 10585480
- MYLK (myosin light chain kinase): ExTRI2; PMID 10926857
- NEUROG1 (neurogenin 1): ExTRI2; PMID 24004948
- WASF2 (WASP family member 2): ExTRI2 (2 up, 0 down); PMID 16483316

Targets with no sign in the literature, given a positive sign by the database's default rules (2):
- RTKN (rhotekin): ExTRI2; PMID 19294487
- SOX9 (SRY-box transcription factor 9): ExTRI2; PMID 15836771

Regulator: SORBS3 (sorbin and SH3 domain containing 3)
